C9orf40 (chromosome 9 open reading frame 40)
Signalling relations curated in SPIKE. Organism: Homo sapiens.

Upstream: MYC activates (+) C9orf40 by transcription regulation. MYC putative target genes [Zeller 2006, PMID 17093053]